biotin biosynthesis from 8-amino-7-oxononanoate I

Organisms with evidence: Arabidopsis thaliana, Escherichia coli str. K-12 substr. MG1655, Bacillus subtilis, Synechocystis sp. PCC 6803
Source: MetaCyc

Identifier: PWY0-1507
Synonyms: biotin biosynthesis from 7-keto-8-aminopelargonate
Pathway class: Biotin Biosynthesis
Part of: biotin biosynthesis I
Linked pathways: 8-amino-7-oxononanoate -> 8-amino-7-oxononanoate biosynthesis I; 8-amino-7-oxononanoate -> 8-amino-7-oxononanoate biosynthesis I
Expected taxonomic range: Methanococcales; Thaumarchaeota; Fungi; Viridiplantae; Bacteria
Key reactions: 7,8-diaminopelargonic acid synthase

Reactions in order:
1. S-adenosyl-L-methionine + 8-amino-7-oxononanoate <=> S-adenosyl-4-methylsulfanyl-2-oxobutanoate + 7,8-diaminopelargonate (EC 2.6.1.62; DAPASYN-RXN)
   enzyme: 7,8-diaminopelargonic acid aminotransferase [Arabidopsis thaliana], encoded by bioA (At5g57590)
   enzyme: 7,8-diaminopelargonic acid synthase [Escherichia coli], encoded by bioA (b0774); cofactors: pyridoxal 5'-phosphate; inhibited by adenosine (competitive), amiclenomycin (irreversible), S-adenosyl-L-ethionine (noncompetitive), adenine (noncompetitive), 8-keto-7-aminoperlagonate (noncompetitive), 8-amino-7-oxononanoate (competitive), S-adenosyl-L-(2 hydroxyl-4-methylthio)butanoate (competitive); located in cytosol
2. 7,8-diaminopelargonate + CO2 + ATP => dethiobiotin + phosphate + ADP + 3 H+ (EC 6.3.3.3; DETHIOBIOTIN-SYN-RXN)
   enzyme: dethiobiotin synthetase [Escherichia coli], encoded by bioD (b0778); cofactors: Mg2+; inhibited by ADP (competitive); located in cytosol
   enzyme: dethiobiotin synthetase, gene not recorded (protein dethiobiotin synthetase subunit); cofactors: Mg2+
   enzyme: dethiobiotin synthetase [Bacillus subtilis], encoded by bioD
3. S-adenosyl-L-methionine + a sulfurated [sulfur carrier] + dethiobiotin + 2 reduced [2Fe-2S] ferredoxin + H+ => an unsulfurated [sulfur carrier] + 9-mercaptodethiobiotin + 5'-deoxyadenosine + L-methionine + 2 oxidized [2Fe-2S] ferredoxin (RXN-17472)
   enzyme: biotin synthase [Bacillus subtilis], encoded by bioB
   enzyme: biotin synthase [Arabidopsis thaliana], encoded by bio2
   enzyme: biotin synthase [Synechocystis sp. PCC 6803], encoded by bioB (slr1364)
   enzyme: biotin synthase [Escherichia coli], encoded by bioB (b0775)
4. S-adenosyl-L-methionine + 9-mercaptodethiobiotin => biotin + 5'-deoxyadenosine + L-methionine + H+ (RXN-17473)
   enzyme: biotin synthase [Bacillus subtilis], encoded by bioB
   enzyme: biotin synthase [Arabidopsis thaliana], encoded by bio2
   enzyme: biotin synthase [Synechocystis sp. PCC 6803], encoded by bioB (slr1364)
   enzyme: biotin synthase [Escherichia coli], encoded by bioB (b0775)

Genes (4): bioA, bioD, bioB, bio2
